OptFlux repository model iMA871: Malate-Aspartate shuttle
Organism: an organism that the file does not name
2 reactions.

1. 1212
   L-Aspartate_C4H7NO4 [mitochondria] + L-Glutamate_C5H9NO4 [cytoplasm] <=> L-Aspartate_C4H7NO4 [cytoplasm] + L-Glutamate_C5H9NO4 [mitochondria]

2. 1213
   (S)-Malate_C4H6O5 [cytoplasm] + 2-Oxoglutarate_C5H6O5 [mitochondria] <=> 2-Oxoglutarate_C5H6O5 [cytoplasm] + (S)-Malate_C4H6O5 [mitochondria]